protein bicaudal C
KEGG ortholog K18756
Symbol: BICC1, BICC

[Functional classification]
- KEGG Orthology (KO) > Brite Hierarchies > Protein families: genetic information processing > Messenger RNA biogenesis
- Messenger RNA biogenesis > Eukaryotic type > mRNA surveillance and transport factors > mRNA cycle factors > Common to processing body (P body) and stress granule

[Genes in model organisms]
- Homo sapiens (human): BICC1
- Mus musculus (house mouse): Bicc1
- Drosophila melanogaster (fruit fly): BicC
- Caenorhabditis elegans (nematode): bcc-1
- Rattus norvegicus (rat): Bicc1
- Danio rerio (zebrafish): bicc2, bicc1a

[References]
- Kraus MR et al. Two mutations in human BICC1 resulting in Wnt pathway hyperactivity associated with cystic renal dysplasia. Hum Mutat 33:86-90 (2012) doi:10.1002/humu.21610
- Tran U et al. The RNA-binding protein bicaudal C regulates polycystin 2 in the kidney by antagonizing miR-17 activity. Development 137:1107-16 (2010) doi:10.1242/dev.046045
